Lfng (MGI:MGI:1095413)
Organism: Mus musculus
Type: Gene Ontology causal activity model

Annotated activities:
- Lfng acts causally upstream of or within ovarian follicle development [mutant phenotype: PMID 15659488]
- Lfng acts causally upstream of or within compartment pattern specification [mutant phenotype: PMID 12001066]
- Lfng acts causally upstream of or within positive regulation of protein binding [direct assay: PMID 15574878]
- Lfng acts causally upstream of or within somitogenesis [mutant phenotype: PMID 18234727]
- Lfng acts causally upstream of or within regulation of somitogenesis [mutant phenotype: PMID 19779553]
- Lfng acts causally upstream of or within positive regulation of Notch signaling pathway [direct assay: PMID 15574878]
- Lfng acts causally upstream of or within positive regulation of meiotic cell cycle [mutant phenotype: PMID 15659488]